Decrease, Coupling of oxidative phosphorylation leads to Increase, Reactive oxygen species
Key event relationship 3495, AOP-Wiki
Upstream event: Decrease, Coupling of oxidative phosphorylation
Downstream event: Increase, Reactive oxygen species

Part of:
- Succinate dehydrogenase (SDH) inhibition leads to oxidative stress (AOP 534)
- Peroxisome proliferator-activated receptor alpha activation leading to early life stage mortality via increased reactive oxygen species production (AOP 613)